Spna2: innate immunity interactions
Curated in InnateDB. Organism: Mus musculus.

Eed physically associates with Sptan1 (physical association). coimmunoprecipitation, stem cell, embryo, PMID 24457600